FLNA: innate immunity interactions
Curated in InnateDB. Organism: Homo sapiens.

- CFTR interacts with FLNA (physical association). coimmunoprecipitation, epithelial cell of lung, lung adenocarcinoma cell line, PMID 17235394
- FLNA interacts with Stat3 (physical association). pull down, epithelial cell, embryonic kidney cell line, PMID 24013128
- FLNA interacts with TSGA10 (physical association). affinity chromatography technology, macrophage, peripheral blood, PMID 20797700
- IKBKAP interacts with FLNA (physical association). anti tag coimmunoprecipitation, embryonic kidney cell line, PMID 18303054; affinity chromatography technology, PMID 18303054
- ISG15 interacts with FLNA (physical association). affinity chromatography technology, PMID 16009940; unspecified method, epithelial cell, cervical cancer cell line, PMID 16009940
- PLCG1 interacts with FLNA (physical association). peptide array, PMID 17474147
- TLR1 physically interacts with FLNA (physical interaction). two hybrid, PMID 16482509
- TLR10 physically interacts with FLNA (physical interaction). two hybrid, PMID 16482509